Organism: Mus musculus
Source: miRTarBase
Content: experimentally tested microRNA to target interactions; genes are those of the organism named

Weak evidence from HITS-CLIP, PMID 21258322 (2):
Tmem234, Zfp780b

Weak evidence from HITS-CLIP, PMID 23142080 (1):
- 5730455P16Rik (RIKEN cDNA 5730455P16 gene)

Weak evidence from HITS-CLIP, PMID 23597149 (1):
Zfp449

Weak evidence from HITS-CLIP, PMID 25083871 (5):
- Asap3 (ArfGAP with SH3 domain, ankyrin repeat and PH domain 3)
- Fcer2a (Fc receptor, IgE, low affinity II, alpha polypeptide)
- Eno2 (enolase 2, gamma neuronal)
- Plxna4 (plexin A4)
- Cdc42ep3 (CDC42 effector protein 3)

Weak evidence from HITS-CLIP, PMID 26203562 (2):
- Atp2b1 (ATPase, Ca++ transporting, plasma membrane 1)
- Rbbp4 (retinoblastoma binding protein 4, chromatin remodeling factor)

microRNA: mmu-miR-3967
